Relations of Homo sapiens COA7 in Comparative Toxicogenomics Database, through Pathway Commons
Gene-to-gene relations here were derived automatically, often by joining two papers through a shared chemical. They need not mean that one gene acts on the other.

COA7 has its state changed by OGA.
COA7 is affected by (S)-colchicine [PMID 24211769]; 17beta-estradiol [PMID 23019147, 31614463]; N(alpha)-methyl-L-tryptophan [PMID 31054353]; Resveratrol [PMID 23557933]; Salinomycin [PMID 19682730]; adenine [PMID 24211769]; all-trans-retinoic acid [PMID 33167477]; aristolochic acid A [PMID 33212167]; atrazine [PMID 22378314]; bisphenol A [PMID 33376534]; cisplatin [PMID 24211769]; copper(II) sulfate [PMID 19549813]; cylindrospermopsin [PMID 24921660]; dioxygen [PMID 24236059, 26516004]; enzyme inhibitor [PMID 23301498]; ethyl methanesulfonate [PMID 23649840, 24211769]; etoposide [PMID 24211769]; formaldehyde [PMID 20655997]; hydrogen peroxide [PMID 20044591]; hydroxyurea [PMID 24211769]; methyl methanesulfonate [PMID 23649840, 24211769]; mitomycin C [PMID 24211769]; paracetamol [PMID 29067470, 33387578]; quercetin [PMID 21632981]; silicon dioxide [PMID 25895662].
COA7 is affected by sunitinib [PMID 31533062]; temozolomide [PMID 31758290]; trichostatin A [PMID 28542535]; urethane [PMID 28818685].